A condensed view of the glycolytic pathway steps, as well as the XR and PHB pathway steps that are relevant for the PHB accumulation in the constructed strain
Engineering of Saccharomyces cerevisiae for the production of poly-3-d-hydroxybutyrate from xylose. Anders G Sandström, et al. AMB Express. 2015;5:14. PMC4385036, F4

A condensed view of the glycolytic pathway steps, as well as the XR and PHB pathway steps that are relevant for the PHB accumulation in the constructed strain. Abbreviations: EtOH, ethanol; Ac-CoA, acetyl coenzyme A; G3P, glyceraldehyde 3-phosphate; PPP, pentose phosphate pathway The parts marked in red are the introduced xylose assimilation pathway and the overexpressed PPP. The parts marked in blue are the components of the PHB metabolic pathway.
